Exchange in Lactococcus lactis (part 2 of 3)
Subsystem of Flahaut2013 - Genome-scale metabolic model of L.lactis (MG1363) (BioModels MODEL1310300000), a genome-scale metabolic model of Lactococcus lactis. It holds 479 reactions and 339 genes.

112. RNA synthesis lactis specific (RNAS_LLA)
   0.66 ATP + 0.2 CTP + 0.32 GTP + 0.4 H2O + 0.22 UTP → 0.01 RNA biosynthesis lactis + 0.4 ADP + 0.4 H + 0.4 Phosphate + Diphosphate  (cytoplasm)

113. glutamine fructose 6 phosphate transaminase (GF6PTA), EC 2.6.1.16
   D Fructose 6 phosphate + L_Glutamine → D Glucosamine 6 phosphate + L_Glutamate  (cytoplasm)
   Genes: llmg_1516

114. glucosamine 6 phosphate deaminase (G6PDA), EC 3.5.99.6
   D Glucosamine 6 phosphate + H2O → D Fructose 6 phosphate + Ammonium  (cytoplasm)
   Genes: llmg_0928

115. mannose 6 phosphate isomerase (MAN6PI), EC 5.3.1.8
   D Mannose 6 phosphate ⇌ D Fructose 6 phosphate  (cytoplasm)
   Genes: llmg_1789

116. transketolase (TKT2), EC 2.2.1.1
   D Erythrose 4 phosphate + D Xylulose 5 phosphate ⇌ D Fructose 6 phosphate + Glyceraldehyde 3 phosphate  (cytoplasm)
   Genes: llmg_0868

117. transketolase (TKT1), EC 2.2.1.1
   alpha D Ribose 5 phosphate + D Xylulose 5 phosphate ⇌ Glyceraldehyde 3 phosphate + Sedoheptulose 7 phosphate  (cytoplasm)
   Genes: llmg_0868

118. sedoheptulose 7 phosphate isomerase (S7PI), EC 5.3.1.28
   Sedoheptulose 7 phosphate ⇌ D Glycero D manno heptose 7 phosphate  (cytoplasm)
   Genes: llmg_2346

119. phosphoglucosamine mutase (PGAMT), EC 5.4.2.10
   D Glucosamine 1 phosphate ⇌ D Glucosamine 6 phosphate  (cytoplasm)
   Genes: llmg_0451

120. glutamine phosphoribosyldiphosphate amidotransferase (GLUPRT), EC 2.4.2.14
   L_Glutamine + H2O + 5 Phospho alpha D ribose 1 diphosphate → L_Glutamate + Diphosphate + 5 Phospho beta D ribosylamine  (cytoplasm)
   Genes: llmg_0977

121. phosphoribosylglycinamide synthetase (PRAGS)
   ATP + Glycine + 5 Phospho beta D ribosylamine → ADP + N1 5 Phospho D ribosyl glycinamide + H + Phosphate  (cytoplasm)
   Genes: llmg_0997

122. GMP synthase glutamine hydrolysing (GMPS2), EC 6.3.5.2
   ATP + L_Glutamine + H2O + Xanthosine 5 phosphate → AMP + L_Glutamate + GMP + 2 H + Diphosphate  (cytoplasm)
   Genes: llmg_1008

123. guanylate kinase GMPATP (GK1), EC 2.7.4.8
   ATP + GMP ⇌ ADP + GDP  (cytoplasm)
   Genes: llmg_2155

124. guanylate kinase GMPdATP (GK2), EC 2.7.4.8
   dATP + GMP ⇌ dADP + GDP  (cytoplasm)
   Genes: llmg_2155

125. deoxyadenylate kinase (DADK), EC 2.7.4.11, 2.7.4.13, 2.7.4.3
   ATP + dAMP ⇌ ADP + dADP  (cytoplasm)
   Genes: llmg_2359

126. GMP reductase (GMPR), EC 1.7.1.7
   GMP + 2 H + Nicotinamide adenine dinucleotide phosphate reduced → IMP + NADP+ + Ammonium  (cytoplasm)
   Genes: llmg_1412

127. IMP cyclohydrolase (IMPC), EC 2.1.2.3, 3.5.4.10
   H2O + IMP ⇌ 5 Formamido 1 5 phospho D ribosyl imidazole 4 carboxamide  (cytoplasm)
   Genes: llmg_0994

128. IMP dehydrogenase (IMPD), EC 1.1.1.205
   H2O + IMP + NAD+ → H + Nicotinamide adenine dinucleotide reduced + Xanthosine 5 phosphate  (cytoplasm)
   Genes: llmg_0230

129. Imidazole glycerol 3 phosphate synthase (IG3PS), EC 2.4.2.-, 4.1.3.-, 4.3.2.
   L_Glutamine + 5 5 phospho 1 deoxyribulos 1 ylamino methylideneamino 1 5 phosphoribosyl imidazole 4 carboxamide → 5 Amino 1 5 Phospho D ribosyl imidazole 4 carboxamide + D erythro 1 Imidazol 4 yl glycerol 3 phosphate + L_Glutamate + 2 H  (cytoplasm)
   Genes: llmg_1290 and llmg_1292

130. phosphoribosylformylglycinamidine synthase (PRFGS), EC 6.3.5.3
   ATP + N2 Formyl N1 5 phospho D ribosyl glycinamide + L_Glutamine + H2O → ADP + 2 Formamido N1 5 phospho D ribosyl acetamidine + L_Glutamate + 2 H + Phosphate  (cytoplasm)
   Genes: llmg_0974 and llmg_0975 and llmg_0976

131. phosphoribosylaminoimidazole synthetase (PRAIS), EC 6.3.3.1
   ATP + 2 Formamido N1 5 phospho D ribosyl acetamidine → ADP + 5 amino 1 5 phospho D ribosyl imidazole + H + Phosphate  (cytoplasm)
   Genes: llmg_0987

132. 4 amino 5 hydroxymethyl 2 methylpyrimidine synthetase (AHMMPS)
   5 amino 1 5 phospho D ribosyl imidazole + H2O → 4 Amino 5 hydroxymethyl 2 methylpyrimidine + Glycolaldehyde + 0.5 O2 + Phosphate  (cytoplasm)
   Genes: llmg_1450 or llmg_0388

133. phosphoribosylaminoimidazole carboxylase (AIRC)
   5 amino 1 5 phospho D ribosyl imidazole + CO2 → 5 amino 1 5 phospho D ribosyl imidazole 4 carboxylate + H  (cytoplasm)
   Genes: llmg_0999 and llmg_1000

134. citrate transport out via proton antiport (CITt3)
   Citrate [cytoplasm] + H [extracellular] → Citrate [extracellular] + H [cytoplasm] Closed in the default model.

135. glucosamine 1 phosphate N acetyltransferase (G1PACT), EC 2.3.1.157, 2.3.1.4
   Acetyl_CoA + D Glucosamine 1 phosphate → N Acetyl D glucosamine 1 phosphate + Coenzyme_A + H  (cytoplasm)
   Genes: llmg_2076

136. UDP N acetylglucosamine diphosphorylase (UAGDP), EC 2.7.7.23
   N Acetyl D glucosamine 1 phosphate + H + UTP → Diphosphate + UDP N acetyl D glucosamine  (cytoplasm)
   Genes: llmg_2076

137. UDP N acetylglucosamineundecaprenylphosphate N acetylglucosamine 1 phosphate transferase (ACGAMT)
   UDP N acetyl D glucosamine + Undecaprenyl_phosphate → UMP + Undecaprenyl diphospho N acetyl glucosamine  (cytoplasm)
   Genes: llmg_1976

138. CPS synthase complex LLA specific (CPSS_LLA)
   dTDP 6 deoxy L mannose + 4 H2O + 2 UDPglucose + UDPgalactose ⇌ Polysaccharide units Lactis specific + dTDP + 5 H + 2 UDP + UMP  (cytoplasm)

139. dTMP kinase (DTMPK), EC 2.7.4.12, 2.7.4.13, 2.7.4.9
   ATP + dTMP ⇌ ADP + dTDP  (cytoplasm)
   Genes: llmg_0415

140. uridylate kinase UMP (URIDK1)
   ATP + UMP → ADP + UDP  (cytoplasm)
   Genes: llmg_2285

141. UDP N acetylglucosamine 1 carboxyvinyltransferase (UAGCVT), EC 2.5.1.7
   Phosphoenolpyruvate + UDP N acetyl D glucosamine → Phosphate + UDP N acetyl 3 O 1 carboxyvinyl D glucosamine  (cytoplasm)
   Genes: llmg_0517 or llmg_0326

142. UDP N acetylenolpyruvoylglucosamine reductase (UAPGR), EC 1.3.1.98
   H + Nicotinamide adenine dinucleotide phosphate reduced + UDP N acetyl 3 O 1 carboxyvinyl D glucosamine → NADP+ + UDP N acetylmuramate  (cytoplasm)
   Genes: llmg_1329

143. UDP N acetylmuramoyl L alanine synthetase (UAMAS), EC 6.3.2.8
   L_Alanine + ATP + UDP N acetylmuramate → ADP + H + Phosphate + UDP N acetylmuramoyl L alanine  (cytoplasm)
   Genes: llmg_2316

144. UDP N acetylmuramoyl L alanyl D glutamate synthetase (UAMAGS), EC 6.3.2.9
   ATP + D_Glutamate + UDP N acetylmuramoyl L alanine → ADP + H + Phosphate + UDP N acetylmuramoyl L alanyl D glutamate  (cytoplasm)
   Genes: llmg_0912

145. UDP N acetylmuramoyl L alanyl D glutamyl meso 2 6 diaminopimelate synthetase (UAAGDS), EC 6.3.2.13
   meso 2 6 Diaminoheptanedioate + ATP + UDP N acetylmuramoyl L alanyl D glutamate → ADP + H + Phosphate + UDP N acetylmuramoyl L alanyl D gamma glutamyl meso 2 6 diaminopimelate  (cytoplasm)
   Genes: llmg_1989

146. UDP N acetylglucosamine N acetylmuramyl pentapeptide pyrophosphoryl undecaprenol N acetylglucosamine transferase (UAGPT1), EC 2.4.1.227
   Undecaprenyl diphospho N acetylmuramoyl L alanyl D glutamyl L lysyl D alanyl D alanine + UDP N acetyl D glucosamine → H + Undecaprenyl diphospho N acetylmuramoyl N acetylglucosamine L alanyl D glutamyl L lysyl D alanyl D alanine + UDP  (cytoplasm)
   Genes: llmg_0913

147. peptidoglycan glycosyltransferase (PGGT2)
   Undecaprenyl diphospho N acetylmuramoyl N acetylglucosamine L alanyl D glutamyl L lysyl D alanyl D alanine → peptidoglycan + Undecaprenyl_diphosphate  (cytoplasm)
   Genes: (llmg_0511 and llmg_2392 and llmg_1679) or (llmg_0511 and llmg_2392 and llmg_0358)

148. N hydroxyarylamine O acetyltransferase (HARAAT)
   Acetyl_CoA + N_Hydroxyarylamine → N_Acetoxyarylamine + Coenzyme_A  (cytoplasm)
   Genes: llmg_0500

149. beta ketoacyl ACP synthase III (kaasIII)
   Acetyl_CoA + H + Malonyl acyl carrier protein → Acetoacetyl acyl carrier protein + CO2 + Coenzyme_A  (cytoplasm)
   Genes: x(375)

150. 3R 3 Hydroxybutanoyl acyl carrier proteinNADP oxidoreductase (HBUR1)
   Acetoacetyl acyl carrier protein + H + Nicotinamide adenine dinucleotide phosphate reduced → 3R 3 Hydroxybutanoyl acyl carrier protein + NADP+  (cytoplasm)
   Genes: llmg_1784

151. 3R 3 Hydroxybutanoyl acyl carrier protein hydro lyase (HBUHL1)
   3R 3 Hydroxybutanoyl acyl carrier protein → But 2 enoyl acyl carrier protein + H2O  (cytoplasm)
   Genes: llmg_0538 or llmg_1781

152. Butyryl acyl carrier proteinmalonyl CoA C acyltransferase (BTMAT1)
   But 2 enoyl acyl carrier protein + H + Nicotinamide adenine dinucleotide reduced → Butyryl acyl carrier protein + NAD+  (cytoplasm)
   Genes: llmg_0539

153. Butyryl acyl carrier proteinmalonyl acyl carrier proteinC acyltransferase decarboxylating (MCMAT2)
   Butyryl acyl carrier protein + H + Malonyl acyl carrier protein → 3 Oxohexanoyl acyl carrier protein + Acyl carrier Protein + CO2  (cytoplasm)
   Genes: llmg_1783

154. 3R 3 Hydroxyhexanoyl acyl carrier proteinNADP oxidoreductase (HHYR2)
   3 Oxohexanoyl acyl carrier protein + H + Nicotinamide adenine dinucleotide phosphate reduced → R 3 Hydroxyhexanoyl acp + NADP+  (cytoplasm)
   Genes: llmg_1784

155. 3R 3 Hydroxybutanoyl acyl carrier protein hydro lyase (HHYHL2)
   R 3 Hydroxyhexanoyl acp → trans Hex 2 enoyl acp + H2O  (cytoplasm)
   Genes: llmg_0538 or llmg_1781

156. Hexanoyl acyl carrier proteinmalonyl CoA C acyltransferase (HEMAT2)
   trans Hex 2 enoyl acp + H + Nicotinamide adenine dinucleotide reduced → Hexanoyl acyl carrier protein + NAD+  (cytoplasm)
   Genes: llmg_0539

157. Hexanoyl acyl carrier proteinmalonyl acyl carrier protein C acyltransferase (MCMAT3)
   H + Hexanoyl acyl carrier protein + Malonyl acyl carrier protein → 3 Oxooctanoyl acyl carrier protein + Acyl carrier Protein + CO2  (cytoplasm)
   Genes: llmg_1783

158. 3R 3 Hydroxyoctanoyl acyl carrier proteinNADP oxidoreductase (HOCR3)
   3 Oxooctanoyl acyl carrier protein + H + Nicotinamide adenine dinucleotide phosphate reduced → R 3 Hydroxyoctanoyl acyl carrier protein + NADP+  (cytoplasm)
   Genes: llmg_1784

159. 3R 3 Hydroxybutanoyl acyl carrier protein hydro lyase (HOCHL3)
   R 3 Hydroxyoctanoyl acyl carrier protein → trans Oct 2 enoyl acp + H2O  (cytoplasm)
   Genes: llmg_0538 or llmg_1781

160. Octanoyl acyl carrier proteinmalonyl CoA C acyltransferase (OCMAT3)
   trans Oct 2 enoyl acp + H + Nicotinamide adenine dinucleotide reduced → NAD+ + Octanoyl acyl carrier protein  (cytoplasm)
   Genes: llmg_0539

161. Octanoyl acyl carrier proteinmalonyl acyl carrier protein C acyltransferase decarboxylating (MCMAT4)
   H + Malonyl acyl carrier protein + Octanoyl acyl carrier protein → 3 Oxodecanoyl acyl carrier protein + Acyl carrier Protein + CO2  (cytoplasm)
   Genes: llmg_1783

162. 3R 3 Hydroxydecanoyl acyl carrier proteinNADP oxidoreductase (HDER4)
   3 Oxodecanoyl acyl carrier protein + H + Nicotinamide adenine dinucleotide phosphate reduced → 3R 3 Hydroxydecanoyl acyl carrier protein + NADP+  (cytoplasm)
   Genes: llmg_1784

163. 3R 3 Hydroxybutanoyl acyl carrier protein hydro lyase (HDEHL4)
   3R 3 Hydroxydecanoyl acyl carrier protein → trans Dec 2 enoyl acyl carrier protein + H2O  (cytoplasm)
   Genes: llmg_0538 or llmg_1781

164. Decanoyl acyl carrier proteinmalonyl CoA C acyltransferase (DEMAT4)
   trans Dec 2 enoyl acyl carrier protein + H + Nicotinamide adenine dinucleotide reduced → Decanoyl acyl carrier protein + NAD+  (cytoplasm)
   Genes: llmg_0539

165. Decanoyl acyl carrier proteinmalonyl acyl carrier protein C acyltransferase (MCMAT5)
   Decanoyl acyl carrier protein + H + Malonyl acyl carrier protein → 3 Oxododecanoyl acyl carrier protein + Acyl carrier Protein + CO2  (cytoplasm)
   Genes: llmg_1783

166. 3R 3 Hydroxydodecanoyl acyl carrier proteinNADP oxidoreductase (HDDR5)
   3 Oxododecanoyl acyl carrier protein + H + Nicotinamide adenine dinucleotide phosphate reduced → R 3 Hydroxydodecanoyl acyl carrier protein + NADP+  (cytoplasm)
   Genes: llmg_1784

167. 3R 3 Hydroxybutanoyl acyl carrier protein hydro lyase (HDDHL5)
   R 3 Hydroxydodecanoyl acyl carrier protein → trans Dodec 2 enoyl acyl carrier protein + H2O  (cytoplasm)
   Genes: llmg_0538 or llmg_1781

168. Dodecanoyl acyl carrier protein malonyl CoA C acyltransferase (DDMAT5)
   trans Dodec 2 enoyl acyl carrier protein + H + Nicotinamide adenine dinucleotide reduced → Dodecanoyl acyl carrier protein + NAD+  (cytoplasm)
   Genes: llmg_0539

169. Dodecanoyl acyl carrier proteinmalonyl acyl carrier protein C acyltransferase (MCMAT6)
   Dodecanoyl acyl carrier protein + H + Malonyl acyl carrier protein → 3 Oxotetradecanoyl acyl carrier protein + Acyl carrier Protein + CO2  (cytoplasm)
   Genes: llmg_1783

170. 3R 3 Hydroxytetradecanoyl acyl carrier proteinNADP oxidoreductase (HTDR6)
   3 Oxotetradecanoyl acyl carrier protein + H + Nicotinamide adenine dinucleotide phosphate reduced → 3R 3 Hydroxytetradecanoyl acyl carrier protein + NADP+  (cytoplasm)
   Genes: llmg_1784

171. 3R 3 Hydroxypalmitoyl acyl carrier protein hydro lyase (HTDHL6)
   3R 3 Hydroxytetradecanoyl acyl carrier protein → trans Tetradec 2 enoyl acyl carrier protein + H2O  (cytoplasm)
   Genes: llmg_0538 or llmg_1781

172. Fatty acid enoyl isomerase FabM reaction (FABM)
   trans Tetradec 2 enoyl acyl carrier protein ⇌ cis Tetradec 2 enoyl acyl carrier protein  (cytoplasm)

173. Tetradecanoyl acyl carrier proteinmalonyl CoA C acyltransferase (TDMAT6)
   trans Tetradec 2 enoyl acyl carrier protein + H + Nicotinamide adenine dinucleotide reduced → NAD+ + Tetradecanoyl acyl carrier protein  (cytoplasm)
   Genes: llmg_0539

174. Tetradecanoyl acyl carrier proteinmalonyl acyl carrier protein C acyltransferase (MCMAT7)
   H + Malonyl acyl carrier protein + Tetradecanoyl acyl carrier protein → 3 Oxohexadecanoyl acp + Acyl carrier Protein + CO2  (cytoplasm)
   Genes: llmg_1783

175. 3R 3 Hydroxypalmitoyl acyl carrier proteinNADP oxidoreductase (HHDR7)
   3 Oxohexadecanoyl acp + H + Nicotinamide adenine dinucleotide phosphate reduced → 3R 3 Hydroxypalmitoyl acyl carrier protein + NADP+  (cytoplasm)
   Genes: llmg_1784

176. 3R 3 Hydroxypalmitoyl acyl carrier protein hydro lyase (HHDHL7)
   3R 3 Hydroxypalmitoyl acyl carrier protein → trans Hexadec 2 enoyl acyl carrier protein + H2O  (cytoplasm)
   Genes: llmg_1781 or llmg_0538

177. Fatty acid enoyl isomerase FabM reaction (FABM1)
   trans Hexadec 2 enoyl acyl carrier protein ⇌ cis Hexadec 2 enoyl acyl carrier protein  (cytoplasm)

178. Hexadecanoyl acyl carrier proteinmalonyl CoA C acyltransferase (HDMAT7)
   trans Hexadec 2 enoyl acyl carrier protein + H + Nicotinamide adenine dinucleotide reduced → Hexadecanoyl acyl carrier protein + NAD+  (cytoplasm)
   Genes: llmg_0539

179. Hexadecanoyl acyl carrier proteinmalonyl acyl carrier protein C acyltransferase (MCMAT8)
   H + Hexadecanoyl acyl carrier protein + Malonyl acyl carrier protein → 3 Oxooctadecanoyl acp + Acyl carrier Protein + CO2  (cytoplasm)
   Genes: llmg_1783

180. 3R 3 Hydroxyoctadecanoyl acyl carrier proteinNADP oxidoreductase (HODR8)
   3 Oxooctadecanoyl acp + H + Nicotinamide adenine dinucleotide phosphate reduced → 3R 3 Hydroxyoctadecanoyl acyl carrier protein + NADP+  (cytoplasm)
   Genes: llmg_1784

181. 3R 3 Hydroxyoctadecanoyl acyl carrier protein hydro lyase (HODHL8)
   3R 3 Hydroxyoctadecanoyl acyl carrier protein → trans Octadec 2 enoyl acyl carrier protein + H2O  (cytoplasm)
   Genes: llmg_1781 or llmg_0538

182. Fatty acid enoyl isomerase FabM reaction 181 (FABM2)
   trans Octadec 2 enoyl acyl carrier protein ⇌ cis Octadec 2 enoyl acyl carrier protein  (cytoplasm)

183. cyclopropane fatty acid synthase n180 (CFAS180)
   cis Octadec 2 enoyl acyl carrier protein + S Adenosyl L methionine → S Adenosyl L homocysteine + cyclopropanoyl octadecanoyl acyl carrier protein + H  (cytoplasm)
   Genes: llmg_2161

184. Octadecanoyl acyl carrier proteinmalonyl CoA C acyltransferase (OCDMAT8)
   trans Octadec 2 enoyl acyl carrier protein + H + Nicotinamide adenine dinucleotide reduced → NAD+ + Octadecanoyl acyl carrier protein  (cytoplasm)
   Genes: llmg_0539

185. maltose O acetyltransferase (MALTAT)
   Acetyl_CoA + Maltose → Acetyl_maltose + Coenzyme_A  (cytoplasm)
   Genes: llmg_0742 or llmg_1709

186. Spermidine acetyltransferase (SPMDAT1), EC 2.3.1.57
   Acetyl_CoA + Spermidine → N1_Acetylspermidine + Coenzyme_A + H  (cytoplasm)
   Genes: llmg_0879

187. Spermidine acetyltransferase N8 (SPMDAT2), EC 2.3.1.57, 2.6.1.29
   Acetyl_CoA + Spermidine → N8_Acetylspermidine + Coenzyme_A + H  (cytoplasm)
   Genes: llmg_0879

188. 1 4 dihydroxy 2 naphthoate octaprenyltransferase (DHNAOT)
   1 4 Dihydroxy 2 naphthoate + NAD+ + all trans Octaprenyl diphosphate → 2 Demethylmenaquinone 8 + CO2 + Nicotinamide adenine dinucleotide reduced + Diphosphate  (cytoplasm)
   Genes: llmg_0197

189. 2 aceto 2 hydroxybutanoate synthase (ACHBS), EC 2.2.1.6
   2_Oxobutanoate + H + Pyruvate → S 2 Aceto 2 hydroxybutanoate + CO2  (cytoplasm)
   Genes: llmg_1309

190. ketol acid reductoisomerase 2 Acetolactate (KARA2), EC 1.1.1.86
   S 2 Aceto 2 hydroxybutanoate + H + Nicotinamide adenine dinucleotide phosphate reduced ⇌ R 2 3 Dihydroxy 3 methylpentanoate + NADP+  (cytoplasm)
   Genes: llmg_1277

191. Dihydroxy acid dehydratase 2 3 dihydroxy 3 methylpentanoate (DHAD2), EC 4.2.1.9
   R 2 3 Dihydroxy 3 methylpentanoate → S 3 Methyl 2 oxopentanoate + H2O  (cytoplasm)
   Genes: llmg_1280

192. acetolactate synthase Also catalyzes ACHBS (ACLS), EC 2.2.1.6
   H + 2 Pyruvate → S 2 Acetolactate + CO2  (cytoplasm)
   Genes: (llmg_1278 or llmg_1279 or llmg_1276) or llmg_1309

193. acetolactate decarboxylase (ACLDC), EC 4.1.1.5
   S 2 Acetolactate + H → R Acetoin + CO2  (cytoplasm)
   Genes: llmg_1464 or llmg_1275

194. acetoin dehydrogenase (ACTD), EC 1.1.1.303
   R Acetoin + NAD+ ⇌ Diacetyl + H + Nicotinamide adenine dinucleotide reduced  (cytoplasm)
   Genes: llmg_1641

195. ketol acid reductoisomerase 2 3 dihydroxy 3 methylbutanoate (KARA1), EC 1.1.1.383, 1.1.1.86
   R 2 3 Dihydroxy 3 methylbutanoate + NADP+ ⇌ S 2 Acetolactate + H + Nicotinamide adenine dinucleotide phosphate reduced  (cytoplasm)
   Genes: llmg_1277

196. dihydrodipicolinate synthase (DHDPS)
   L Aspartate 4 semialdehyde + Pyruvate → 2 3 Dihydrodipicolinate + 2 H2O + H  (cytoplasm)
   Genes: llmg_0874

197. dihydrodipicolinate reductase NADPH (DHDPRy), EC 1.3.1.26
   2 3 Dihydrodipicolinate + H + Nicotinamide adenine dinucleotide phosphate reduced → NADP+ + 2 3 4 5 Tetrahydrodipicolinate  (cytoplasm)
   Genes: llmg_0940

198. tetrahydropicolinate succinylase (THDPS), EC 2.3.1.117
   H2O + Succinyl_CoA + 2 3 4 5 Tetrahydrodipicolinate → Coenzyme_A + N Succinyl 2 L amino 6 oxoheptanedioate  (cytoplasm)
   Genes: llmg_0291

199. acyl carrier protein phosphodiesterase (ACPSc)
   acyl carrier protein + H2O → apoprotein acyl carrier protein + H + Pantetheine 4 phosphate  (cytoplasm)
   Genes: llmg_0397 or llmg_0123

200. Adenosine deaminase (ADA), EC 3.5.4.4
   Adenosine + H2O + H → Inosine + Ammonium  (cytoplasm)
   Genes: llmg_1843 or llmg_0299

201. deoxycytidine kinase (ADAD)
   ATP + Deoxycytidine ⇌ ADP + dCMP + H  (cytoplasm)
   Genes: llmg_0762

202. cytidylate kinase dCMP (CYTK2), EC 2.7.4.13, 2.7.4.14, 2.7.4.25
   ATP + dCMP ⇌ ADP + dCDP  (cytoplasm)
   Genes: llmg_0732

203. dCMP deaminase (DCMPDA), EC 3.5.4.12
   dCMP + H2O → dUMP + Ammonia  (cytoplasm)
   Genes: llmg_1416

204. thymidylate synthase (TMDS), EC 2.1.1.45
   dUMP + 5 10 Methylenetetrahydrofolate → 7 8 Dihydrofolate + dTMP  (cytoplasm)

205. thymidylate synthase (TMDS_1)
   dUMP + 5 10 Methylenetetrahydrofolate ⇌ 7 8 Dihydrofolate + dTMP  (cytoplasm)
   Genes: llmg_0964

206. uridylate kinase dUMP (URIDK2)
   ATP + dUMP → ADP + dUDP  (cytoplasm)
   Genes: llmg_2285

207. adenylate kinase (ADK1), EC 2.7.4.3
   AMP + ATP ⇌ 2 ADP  (cytoplasm)
   Genes: llmg_2359

208. adenylate kinase Inorganic triphosphate (ADK2), EC 2.7.4.3
   AMP + Inorganic_triphosphate ⇌ ADP + Diphosphate  (cytoplasm)
   Genes: llmg_2359

209. acetyl diaminopimelate deacetylase (ADPDS)
   N6 Acetyl LL 2 6 diaminoheptanedioate + H2O + H → LL 2 6 Diaminoheptanedioate + Acetate  (cytoplasm)
   Genes: llmg_0292

210. diaminopimelate epimerase (DAPE), EC 5.1.1.7
   LL 2 6 Diaminoheptanedioate ⇌ meso 2 6 Diaminoheptanedioate  (cytoplasm)

211. diaminopimelate decarboxylase (DAPDC), EC 4.1.1.20
   meso 2 6 Diaminoheptanedioate + H → CO2 + L_Lysine  (cytoplasm)
   Genes: llmg_1185

212. acetate kinase (ACKr), EC 2.7.2.1, 2.7.2.15
   Acetate + ATP ⇌ Acetyl_phosphate + ADP  (cytoplasm)
   Genes: llmg_2288 or llmg_2289

213. N acetylglucosamine 6 phosphate deacetylase (AGDC), EC 3.5.1.25
   N Acetyl D glucosamine 6 phosphate + H2O → Acetate + D Glucosamine 6 phosphate  (cytoplasm)
   Genes: llmg_1117

214. D alanine transport inout via proton symport (ALA_Dt6)
   D_Alanine [extracellular] + H [extracellular] ⇌ D_Alanine [cytoplasm] + H [cytoplasm]
   Genes: llmg_0375 or llmg_0376

215. D alanine D alanine ligase reversible (ALAALA)
   2 D_Alanine + ATP ⇌ ADP + D Alanyl D alanine + H + Phosphate  (cytoplasm)
   Genes: llmg_0360

216. UDP N acetylmuramoyl L alanyl D glutamyl L lysyl D alanyl D alanine synthetase alpha glutamate (UGLDDS1), EC 6.3.2.10
   D Alanyl D alanine + ATP + UDP N acetylmuramoyl L alanyl D glutamyl L lysine → ADP + Phosphate + UDP N acetylmuramoyl L alanyl D glutamyl L lysyl D alanyl D alanine  (cytoplasm)
   Genes: llmg_0361

217. phospho N acetylmuramoyl pentapeptide transferase alpha glutamate (PAPPT1), EC 2.7.8.13
   UDP N acetylmuramoyl L alanyl D glutamyl L lysyl D alanyl D alanine + Undecaprenyl_phosphate → Undecaprenyl diphospho N acetylmuramoyl L alanyl D glutamyl L lysyl D alanyl D alanine + UMP  (cytoplasm)
   Genes: llmg_1678

218. alanine racemase (ALAR), EC 5.1.1.1
   L_Alanine ⇌ D_Alanine  (cytoplasm)
   Genes: llmg_1704

219. L alanine transport in via proton symport (ALAt2)
   L_Alanine [extracellular] + H [extracellular] → L_Alanine [cytoplasm] + H [cytoplasm]

220. alcohol dehydrogenase ethanol NAD (ALCD2x), EC 1.1.1.1, 1.1.1.71
   Ethanol + NAD+ ⇌ Acetaldehyde + H + Nicotinamide adenine dinucleotide reduced  (cytoplasm)
   Genes: llmg_0955 or llmg_2432

221. L arginine transport via ABC system (ARGabc), EC 3.6.3.21
   L_Arginine [extracellular] + ATP [cytoplasm] + H2O [cytoplasm] → ADP [cytoplasm] + L_Arginine [cytoplasm] + H [cytoplasm] + Phosphate [cytoplasm]
   Genes: llmg_1979 and llmg_1978 and llmg_0535

222. L arginine transport in via proton symport (ARGt2)
   L_Arginine [extracellular] + H [extracellular] → L_Arginine [cytoplasm] + H [cytoplasm]

223. L asparagine transport in via proton symport (ASNt2)
   L_Asparagine [extracellular] + H [extracellular] → L_Asparagine [cytoplasm] + H [cytoplasm]

224. L aspartate transport in via proton symport (ASPt2)
   L_Aspartate [extracellular] + H [extracellular] → L_Aspartate [cytoplasm] + H [cytoplasm]

225. ATP maintenance requirment (ATPM), EC 3.6.1.15, 3.6.1.3, 3.6.1.5
   ATP + H2O → ADP + H + Phosphate  (cytoplasm)

226. ATP synthase three protons for one ATP (ATPS3r)
   ADP [cytoplasm] + 3 H [extracellular] + Phosphate [cytoplasm] ⇌ ATP [cytoplasm] + H2O [cytoplasm] + 2 H [cytoplasm]
   Genes: llmg_1945 and llmg_1946 and llmg_1947 and llmg_1948 and llmg_1949 and llmg_1950 and llmg_1951 and llmg_1952

227. beta glucosidase cellobiose (BG_CELLB_)
   cellobiose + H2O → 2 D_Glucose  (extracellular)
   Genes: llmg_0190

228. Carbamate kinase (CBMK2)
   ATP + CO2 + Ammonium → ADP + Carbamoyl_phosphate + 2 H  (cytoplasm)

229. chitinase intracellular (CHITN1)
   Chitin + H2O → N Acetyl D glucosamine  (cytoplasm)
   Genes: llmg_2199

230. 4 carboxymuconolactone decarboxylase (CMLDC), EC 4.1.1.44
   2 Carboxy 2 5 dihydro 5 oxofuran 2 acetate → 5 Oxo 4 5 dihydrofuran 2 acetate + CO2 + H  (cytoplasm)
   Genes: llmg_2230 or llmg_0970

231. coproporphyrinogen oxidase (CPPPGO), EC 1.3.3.3
   Coproporphyrinogen_III + 2 H + O2 → 2 CO2 + 2 H2O + Protoporphyrinogen_IX  (cytoplasm)
   Genes: llmg_1418

232. Cytosine deaminase (CSND), EC 3.5.4.1
   Cytosine + H2O + H → Ammonium + Uracil  (cytoplasm)
   Genes: llmg_1843

233. pseudouridylate synthase (PSUDS)
   alpha D Ribose 5 phosphate + Uracil → H2O + Pseudouridine 5 phosphate  (cytoplasm)
   Genes: llmg_0462 or llmg_1431 or llmg_2518 or llmg_0384 or llmg_1524 or llmg_2396 or llmg_1194

234. yUMP synthetase (YUMPS)
   alpha D Ribose 5 phosphate + Uracil ⇌ H2O + Pseudouridine 5 phosphate  (cytoplasm)
   Genes: llmg_0462 or llmg_1431 or llmg_2518 or llmg_0384 or llmg_1524 or llmg_2396 or llmg_1194

235. pyrimidine nucleoside phosphorylase uracil (PYNP2)
   Phosphate + Uridine ⇌ alpha D Ribose 1 phosphate + Uracil  (cytoplasm)
   Genes: llmg_1720

236. phosphopentomutase (PPM), EC 5.4.2, 5.4.2.2, 5.4.2.7
   alpha D Ribose 1 phosphate ⇌ alpha D Ribose 5 phosphate  (cytoplasm)
   Genes: llmg_1601